SUMOylation Wrestles With the Occurrence and Development of Breast Cancer
SUMOylation Wrestles With the Occurrence and Development of Breast Cancer. Yuanyuan Qin, et al. Front Oncol. 2021;11:659661. PMC8097099, F1

The scheme of SUMOylation pathway. The SUMO protein precursor is cleaved and matured by SENP, then activated by E1, transferred to E2, and ultimately ligated to the target protein by E3. SUMO1 modification is usually conjugated as a monomer, whereas SUMO2/3 modification is often form poly-chain. The SENP family deconjugates the SUMO protein from the substrate to deSUMOylate target protein.

Automatic matches of the figure's words to Homo sapiens gene names (unchecked): SUMO2, SUMO3, SUMO1, SAE1, RANBP2
Automatic matches of the figure's words to Mus musculus gene names (unchecked): Sumo2, Sumo3, Sumo1, Sae1, Senp1, Senp2, Senp6, Senp5, Ranbp2, Senp3, Senp7
